# hemoglobin subunit gamma
KEGG ortholog K13824
Symbol: HBG

[Genes in model organisms]
* Homo sapiens (human): HBG1, HBG2
